Reaction: 2 oxidized [2Fe-2S]-[ferredoxin] (MNXM1089881) + omega-hydroxy-beta-dihydromenaquinone-9 (MNXM1368601) + H2O (WATER) = 2 reduced [2Fe-2S]-[ferredoxin] (MNXM1089882) + beta-dihydromenaquinone-9 (MNXM1370048) + O2 (MNXM735438)
Not balanced or not checked.
Compounds:
- oxidized [2Fe-2S]-[ferredoxin] (MNXM1089881; rheaG:10000)
- omega-hydroxy-beta-dihydromenaquinone-9 (MNXM1368601; chebi:140189), C56H82O3, charge 0, SMILES CC1=C(C/C=C(\C)CCCC(C)CC/C=C(\C)CC/C=C(\C)CC/C=C(\C)CC/C=C(\C)CC/C=C(\C)CC/C=C(\C)CC/C=C(\C)CO)C(=O)C2=C(C=CC=C2)C1=O
- H2O (WATER; mnx:WATER), H2O, charge 0, SMILES [H]O[H]
- reduced [2Fe-2S]-[ferredoxin] (MNXM1089882; rheaG:10001)
- beta-dihydromenaquinone-9 (MNXM1370048; chebi:134607), C56H82O2, charge 0, SMILES CC(C)=CCC/C(C)=C/CC/C(C)=C/CC/C(C)=C/CC/C(C)=C/CC/C(C)=C/CC/C(C)=C/CCC(C)CCC/C(C)=C/CC1=C(C)C(=O)C2=C(C=CC=C2)C1=O
- O2 (MNXM735438; chebi:15379), O2, charge 0, SMILES O=O

The same reaction in each source database:
- Rhea: beta-dihydromenaquinone-9 + 2 reduced [2Fe-2S]-[ferredoxin] + O2 + 2 H(+) = omega-hydroxy-beta-dihydromenaquinone-9 + 2 oxidized [2Fe-2S]-[ferredoxin] + H2O

Names: beta-dihydromenaquinone-9 omega-hydroxylase
EC numbers: 1.14.15.27 (beta-dihydromenaquinone-9 omega-hydroxylase)
Source identifiers: Rhea 56680
MetaNetX MNXR170764
